Organism: Legionella pneumophila subsp. pneumophila (strain Philadelphia 1 / ATCC 33152 / DSM 7513)

Sub-pathway: D-glyceraldehyde 3-phosphate and acetaldehyde from 2-deoxy-alpha-D-ribose 1-phosphate
Step 1 of 2: Phosphopentomutase, gene deoB (lpg0639), UniProt Q5ZXU2, EC 5.4.2.7
  2-deoxy-alpha-D-ribose 1-phosphate = 2-deoxy-D-ribose 5-phosphate [RHEA:27658]
  alpha-D-ribose 1-phosphate = D-ribose 5-phosphate [RHEA:18793]
  Cofactors: Mn(2+)
  Location: Cytoplasm
  Function: Isomerase that catalyzes the conversion of deoxy-ribose 1-phosphate (dRib-1-P) and ribose 1-phosphate (Rib-1-P) to deoxy-ribose 5-phosphate (dRib-5-P) and ribose 5-phosphate (Rib-5-P), respectively.
  Evidence for the pathway: by sequence model

Pathway: 2-deoxy-D-ribose 1-phosphate degradation (carbohydrate degradation) in Legionella pneumophila subsp. pneumophila (strain Philadelphia 1 / ATCC 33152 / DSM 7513).
